SSK22 (SGD:S000000669)
Organism: Saccharomyces cerevisiae S288C
Type: Gene Ontology causal activity model

Annotated activities:
- SSK22 has MAP kinase kinase kinase activity [sequence similarity: PMID 7624781]
- SSK22 acts in p38MAPK cascade [genetic interaction: PMID 9742096]
- SSK22 has protein kinase activity [high throughput direct assay: PMID 16319894]
Other statements:
- SSK22 has no recorded location [no data found: GO_REF:0000015]